Pathway figure: Host-cell signalling induced by EPEC Tir
Paper: PKA-mediated phosphorylation of EPEC-Tir at serine residues 434 and 463. Steffen Backert, et al. Gut Microbes. 2010 Mar-Apr;1(2):94-99. PMC3023586, Figure 1
Automatic matches of the figure's words to Homo sapiens gene names (unchecked): FYN, TEC, RAC1

Caption: Model for host-cell signalling induced by EPEC Tir. Tir is an effector protein of EPEC, which is injected into host cells by a type-III secretion system (T3SS). Translocated Tir is rapidly inserted into the host cell membrane where interaction with the bacterial surface protein Intimin triggers signalling leading to disease-related events. Tir membrane insertion results in a hairpin-like structure of the protein and correlates with multiple phosphorylation events at indicated serine/tyrosine residues. While the tyrosine residues Y-454 and Y-474 can be phosphorylated by Fyn, Tec and/or Abl kinases, the serine residues S-434 and S-463 are phosphorylated by PKA. Injected Tir has at least 10 interacting host cell proteins as indicated. The induced downstream signal cascades can be classified in three categories: (A) phosphorylation-independent, (B) dependent on Tir tyrosine phosphorylation, and (C) dependent on Tir serine phosphorylation. For more details see text.
